Warfarin
Macaca fascicularis, Comparative Toxicogenomics Database, MeSH D014859

Interactions in context:
- CYP2C19 protein polymorphism affects the susceptibility to Warfarin (PMID 25036290)
- CYP2C19 protein polymorphism results in decreased hydroxylation of Warfarin (PMID 30412386)
